Reaction: 5-S-Cysteinylglycine Dopa (MNXM744454) [side 1] = 5-S-Cysteinylglycine Dopa (MNXM744454) [side 2]
Mass and charge balanced. Transport between compartments.
Compounds:
- 5-S-Cysteinylglycine Dopa (MNXM744454; biggM:5cysgly34dhphe), C14H19N3O7S, charge 0, SMILES NC(CSC1=C(O)C(O)=CC(C[C@H](N)C(=O)O)=C1)C(=O)NCC(=O)O

The same reaction in each source database:
- BiGG: 5-S-Cysteinylglycine Dopa [model boundary] = 5-S-Cysteinylglycine Dopa [extracellular]

Names: Exchange of 5-S-Cysteinylglycine Dopa

Source identifiers: BiGG EX_5cysgly34dhphe_e
MetaNetX MNXR156392
